Category: Multiple Domain Trans-membrane Proteins
Organism: Homo sapiens
Source: Wang, function

Members (11):
1. CCR5, CXCR4, EDNRA, FSHR, GRM1, LMOD1, LPAR3, S1PR1, SMO, TAS2R38, VIPR2